MNXR104274: Sarcosine dehydrogenase (m)

Reaction: (6R)-5,10-methylene-5,6,7,8-tetrahydrofolate (MNXM1102150) + FADH2 (MNXM1105762) + 2 H(+) (MNXM1) + glycine (MNXM29) = (6S)-5,6,7,8-tetrahydrofolate (MNXM1103936) + FAD (MNXM1364149) + sarcosine (MNXM300)
Mass and charge balanced.
Compounds:
- (6R)-5,10-methylene-5,6,7,8-tetrahydrofolate (MNXM1102150; chebi:15636), C20H21N7O6, charge -2, SMILES NC1=NC2=C(C(=O)N1)N1CN(C3=CC=C(C(=O)N[C@@H](CCC(=O)[O-])C(=O)[O-])C=C3)C[C@H]1CN2
- FADH2 (MNXM1105762; chebi:58307), C27H33N9O15P2, charge -2, SMILES CC1=CC2=C(C=C1C)N(C[C@H](O)[C@H](O)[C@H](O)COP(=O)([O-])OP(=O)([O-])OC[C@H]1O[C@@H](N3C=NC4=C3N=CN=C4N)[C@H](O)[C@@H]1O)C1=C(N2)C(=O)NC(=O)N1
- H(+) (MNXM1; mnx:PROTON), H, charge 1, SMILES [H+]
- glycine (MNXM29; chebi:57305), C2H5NO2, charge 0, SMILES [NH3+]CC(=O)[O-]
- (6S)-5,6,7,8-tetrahydrofolate (MNXM1103936; chebi:57453), C19H21N7O6, charge -2, SMILES NC1=NC2=C(N[C@@H](CNC3=CC=C(C(=O)N[C@@H](CCC(=O)[O-])C(=O)[O-])C=C3)CN2)C(=O)N1
- FAD (MNXM1364149; chebi:57692), C27H33N9O15P2, charge 0, SMILES CC1=CC2=C(C=C1C)N(C[C@H](O)[C@H](O)[C@H](O)COP(=O)(O)OP(=O)(O)OC[C@H]1O[C@@H](N3C=NC4=C3N=CN=C4N)[C@H](O)[C@@H]1O)C1=NC(=O)NC(=O)C1=N2
- sarcosine (MNXM300; chebi:57433), C3H7NO2, charge 0, SMILES C[NH2+]CC(=O)[O-]

The same reaction in each source database:
- BiGG SARDHm (Sarcosine dehydrogenase (m)): Flavin adenine dinucleotide reduced + Glycine + 5,10-Methylenetetrahydrofolate = Flavin adenine dinucleotide oxidized + 5,6,7,8-Tetrahydrofolate + Sarcosine C3H7NO2
- VMH SARDHm: Flavin adenine dinucleotide oxidized + Sarcosine + 5,6,7,8-Tetrahydrofolate => Flavin adenine dinucleotide reduced + Glycine + 5,10-Methylenetetrahydrofolate
